Organism: Homo sapiens
Source: miRTarBase
Content: experimentally tested microRNA to target interactions; genes are those of the organism named

Weak evidence from HITS-CLIP, PMID 19536157 (1):
- TEDC1 (tubulin epsilon and delta complex 1)

Weak evidence from HITS-CLIP, PMID 23313552 (2):
CCDC71L, RPL24

Weak evidence from HITS-CLIP, PMID 23824327 (19):
- IFT54 (intraflagellar transport 54)
- SLC1A2 (solute carrier family 1 member 2)
- CBX5 (chromobox 5)
- BAZ2B (bromodomain adjacent to zinc finger domain 2B)
- NDRG1 (N-myc downstream regulated 1)
- ATL3 (atlastin GTPase 3)
- ULBP3 (UL16 binding protein 3)
- COL8A1 (collagen type VIII alpha 1 chain)
- SLC25A11 (solute carrier family 25 member 11)
- ULK2 (unc-51 like autophagy activating kinase 2)
- KCNE4 (potassium voltage-gated channel subfamily E regulatory subunit 4)
- MOB3A (MOB kinase activator 3A)
- CYP20A1 (cytochrome P450 family 20 subfamily A member 1)
- SNRPD1 (small nuclear ribonucleoprotein D1 polypeptide)
- RBM22 (RNA binding motif protein 22)
- PIGR (polymeric immunoglobulin receptor)
- ZNF70 (zinc finger protein 70)
- SPPL2A (signal peptide peptidase like 2A)
- SPINDOC (spindlin interactor and repressor of chromatin binding)

Weak evidence from HITS-CLIP, PMID 27418678 (5):
- SEMA3E (semaphorin 3E)
- IFFO2 (intermediate filament family orphan 2)
- BCL10 (BCL10 immune signaling adaptor)
- TRIP10 (thyroid hormone receptor interactor 10)
- LINC01551 (long independently transcribed non-coding RNA 1551)

Weak evidence from PAR-CLIP, PMID 20371350 (5):
- CERS1 (ceramide synthase 1)
- AP5Z1 (adaptor related protein complex 5 subunit zeta 1)
- PEX26 (peroxisomal biogenesis factor 26)
- NXN (nucleoredoxin)
- CHCHD4 (coiled-coil-helix-coiled-coil-helix domain containing 4)

Weak evidence from PAR-CLIP, PMID 22012620 (2):
- SERF1B (small EDRK-rich factor 1B)
- SERF1A (small EDRK-rich factor 1A)

Weak evidence from PAR-CLIP, PMID 23446348 (2):
- ATP8B1 (ATPase phospholipid transporting 8B1)
- SH3BP4 (SH3 domain binding protein 4)

Weak evidence from PAR-CLIP, PMID 23592263 (10):
- BCR (BCR activator of RhoGEF and GTPase)
- C1QTNF6 (C1q and TNF related 6)
- CHAC1 (ChaC glutathione specific gamma-glutamylcyclotransferase 1)
- DLL4 (delta like canonical Notch ligand 4)
- HSPA6 (heat shock protein family A (Hsp70) member 6)
- NAT9 (N-acetyltransferase 9)
- RBM38 (RNA binding motif protein 38)
- RTN4RL2 (reticulon 4 receptor like 2)
- SNRPD3 (small nuclear ribonucleoprotein D3 polypeptide)
- SREBF1 (sterol regulatory element binding transcription factor 1)

Weak evidence from PAR-CLIP, PMID 26701625 (11):
- SHANK3 (SH3 and multiple ankyrin repeat domains 3)
- USP22 (ubiquitin specific peptidase 22)
- MAP2K3 (mitogen-activated protein kinase kinase 3)
- ARL2 (ARF like GTPase 2)
- JUNB (JunB proto-oncogene, AP-1 transcription factor subunit)
- ARC (activity regulated cytoskeleton associated protein)
- ALKBH1 (alkB homolog 1, histone H2A dioxygenase)
- RUSF1 (RUS family member 1)
- U2AF2 (U2 small nuclear RNA auxiliary factor 2)
- PLCD1 (phospholipase C delta 1)
- CBX8 (chromobox 8)

Weak evidence from PAR-CLIP, PMID 27292025 (2):
IGSF8, LGALS3BP

microRNA: hsa-miR-4743-5p
